Type: protein
Organism: Homo sapiens

Curated causal relations that act on it:
- CSNK2B (Casein kinase II subunit beta) acts, with unknown effect, on [this protein] by phosphorylation at Ser214 (LLSASQLsAEEEEEK).
  Evidence (PMID 10327653; in vitro): Using two-dimensional tryptic phosphopeptide mapping and purified protein kinases, we demonstrate that Hoxb-6 is phosphorylated in vitro by casein kinase II and cAMP-dependent protein kinase. The casein kinase II phosphorylation site was mapped to serine-214.

Regulated entity: HOXB6
Identifier: P17509
Protein name: Homeobox protein Hox-B6